Caption: Overview of possible disease pathways as discussed and presented in this review. Degenerative CAVD and bicuspid CAVD are likely to follow a similar pathway, but the higher mechanical stress may induce the process early on. Genetical causes for bicuspid CAVD have not yet been identified, but cannot be ruled out yet. Rheumatic CAVD is caused by specific bacterial infections, but following healing and scarring (dashed/solid arrows), these valves also calcify and interstitial cells have been found to undergo osteogenic differentiation. The dashed arrow between matrix remodelling and calcification shows that this process may occur, but for severely stenotic valves, the path through osteogenic differentiation is probably more likely. The suggested therapies so far have not been successful in stopping progression of CAVD. Statins and inhibitors of ACE-related processes have been suggested to be primarily involved in prevention of onset of CAVD, while bisphosphonates were reported to be beneficial at later stages of the disease. For all therapies, both successful and unsuccessful results on progression of CAVD have been reported. Better matching of different stages of CAVD with specific applied therapies may shift the balance towards more effective treatment
Paper: The pathophysiological basis of pharmacological interventions in CAVD. P. W. Riem Vis, et al. Neth Heart J. 2012 Jun;20(6):270-278. PMC3370094, F5
Pathway figure: Overview of possible disease pathways as discussed and presented in this review
